OptFlux repository model iCyp752: Drug metabolism - cytochrome P450
Organism: an organism that the file does not name
1 reaction and 3 genes.
The model file names no subsystems; reactions are grouped by the subsystem or pathway that their identifiers have in BiGG, VMH, KEGG or MetaCyc, so a group may be only a fragment of its pathway.

1. aldophosphamide:glutathione R-transferase, EC 2.5.1.18
   GSH + Aldophosphamide <-> H2O + 4-Glutathionyl cyclophosphamide  (cytosol)
   Genes: (PCC8801_1387) and (PCC8801_3749) and (PCC8801_4110)